Role of astrocyte K+ and signaling channels
New Insights on Astrocyte Ion Channels: Critical for Homeostasis and Neuron-Glia Signaling. Michelle L. Olsen, et al. J Neurosci. 2015 Oct 14;35(41):13827-13835. PMC4604221, F3

Role of astrocyte K+ and signaling channels. Shown is a confocal image of a hippocampal astrocyte in situ revealed by intracellular loading of Alexa Fluor-488 (courtesy of Jonathan Zapata). Scale bar, 20 μm. A, Kir 4.1 functions as a major K+ channel establishing hyperpolarized astrocyte membrane potential and spatially redistributing the K+ concentration. B, Cx43 hemichannels modulate basal glutamatergic synaptic activity through ATP signaling. In basal conditions, Cx43 hemichannels boost hippocampal excitatory postsynaptic activity through ATP signaling. A possible scenario is that Cx43 hemichannels release ATP, which activates P2 receptors on CA1 pyramidal cells that increase glutamatergic postsynaptic activity. C, Astrocytic GABA is produced via putrescine degradation pathway with a key biosynthetic enzyme, MAOB. GABA release from Best1 contributes significantly to the tonic GABA release under physiological and various pathologic conditions. D, Activation of mGluR3 translocates TWIK-1 from recycling endosome to membrane that enhances NH4+ uptake, which may facilitate glutamine-glutamate cycle for replenishment of neurotransmitters in neurons.
